Curated chemical-gene interactions, Comparative Toxicogenomics Database
Organism: organism not stated

Effects on cell and tissue processes:
- [[Copper Sulfate co-treated with Hydrogen Peroxide] results in increased lipid oxidation] which results in increased oxidation of the compound (PMID 27618287)
- [[[Copper Sulfate co-treated with Hydrogen Peroxide] results in increased lipid oxidation] which results in increased oxidation of the compound] which results in increased abundance of Pimelic Acids analog (PMID 27618287)

Compound: 1-palmitoyl-2-docosahexaenoyl-sn-glycero-3-phosphocholine (MeSH C033037)
